# FXN
Type: protein
Organism: Homo sapiens
Identifier: Q16595
Protein name: Frataxin, mitochondrial

Curated causal relations that act on it:
1. SRC (Proto-oncogene tyrosine-protein kinase Src) destabilizes FXN by phosphorylation at Tyr118 (EDLADKPyTFEDYDV).
  Evidence (PMID 25948553; Homo sapiens, HEK-293 cell): We found that frataxin can be phosphorylated by Src. Phosphorylation occurs primarily on Y118 and promotes frataxin ubiquitination, a signal for degradation.
2. RNF126 (E3 ubiquitin-protein ligase RNF126) destabilizes FXN by ubiquitination.
  Evidence (PMID 28228265; Homo sapiens): Depletion of RNF126 by specific small interfering RNA delays the degradation of frataxin precursor and increases its stability. Here we report on the identification of really interesting new gene finger protein 126 (RNF126) as the E3 ligase that ubiquitinates frataxin.